XTPase (UPF0244 protein yjjX, yjjX, UniProt P39411)

Organism: Escherichia coli K-12
EC: 3.6.1.-
Copies in the complex: 2

Reactions catalysed
Xanthosine 5-triphosphate + Water => XDP + Phosphate + Hydrogen Ion

Function
Involved in nucleoside-triphosphatase activity. Specific function unknown.